Arterenol (cpd00429) in ModelSEED biochemistry

formula C8H12NO3, charge 1, mass 170.0; SMILES [NH3+]C[C@H](O)c1ccc(O)c(O)c1; InChIKey SFLSHLFXELFNJZ-QMMMGPOBSA-O

Synonyms: (-)-arterenol; (-)-noradrenaline; (-)-norepinephrine; (2R)-2-(3,4-dihydroxyphenyl)-2-hydroxyethanaminium; (R)-(-)-norepinephrine; (R)-4-(2-amino-1-hydroxyethyl)-1,2-benzenediol; (R)-noradrenaline; (R)-norepinephrine

KEGG C00547; MetaCyc NOREPINEPHRINE; ChEBI 72587; BiGG nrpphr

Formed in:
- O2 + L-Ascorbate + H+ + Dopamine => H2O + Dehydroascorbate + Arterenol (rxn01839, EC 1.14.17.1)
- O2 + 2 L-Ascorbate + Dopamine => H2O + 2 H+ + Arterenol + 2 Ascorbate radical (rxn49258)
Consumed in:
- H2O + O2 + Arterenol => NH3 + H2O2 + 3,4-Dihydroxymandelaldehyde (rxn01836, EC 1.4.3.4)
- S-Adenosyl-L-methionine + Arterenol <=> S-Adenosyl-homocysteine + H+ + L-Adrenaline (rxn01837, EC 2.1.1.28)
- S-Adenosyl-L-methionine + Arterenol <=> S-Adenosyl-homocysteine + H+ + L-Normetanephrine (rxn01838, EC 2.1.1.6)
- H2O + Arterenol => O2 + L-Ascorbate + H+ + Dopamine (rxn44513)
- Arterenol + L-glutaminyl-[protein] <=> NH3 + 5-(R)-noradrenalinyl-L-glutamyl-[protein] (rxn56113)